Organism: Homo sapiens
Source: DisGeNet, disease

Members (5):
- ADORA2A, ADRA2A, CCKBR, COMT, INS

Category: Panic Attacks